HIPK3 (homeodomain interacting protein kinase 3)
Homo sapiens, iPTMnet

Substrates (phosphorylation sites) (1):
- FADD (Fas associated via death domain): S194 (HPRD); PMID 10640736, 11034606, 19413330, 19664995, 20068231, 20230923
